AraC family of transcriptional regulator, multidrug resistance transcriptional activator
KEGG ortholog K18325
Symbol: ramA
